Reaction: acetyl-CoA (MNXM1104266) + (GlcA)2(GlcN)1(GlcNAc)1(S)2 (MNXM174053) = (GlcA)2(GlcNAc)2(S)2 (MNXM174055) + CoA (MNXM727276)
Not balanced or not checked.
Compounds:
- acetyl-CoA (MNXM1104266; chebi:57288), C23H34N7O17P3S, charge -4, SMILES CC(=O)SCCNC(=O)CCNC(=O)[C@H](O)C(C)(C)COP(=O)([O-])OP(=O)([O-])OC[C@H]1O[C@@H](N2C=NC3=C2N=CN=C3N)[C@H](O)[C@@H]1OP(=O)([O-])[O-]
- (GlcA)2(GlcN)1(GlcNAc)1(S)2 (MNXM174053; seedM:cpd21729)
- (GlcA)2(GlcNAc)2(S)2 (MNXM174055; seedM:cpd21730)
- CoA (MNXM727276; chebi:57287), C21H32N7O16P3S, charge -4, SMILES CC(C)(COP(=O)([O-])OP(=O)([O-])OC[C@H]1O[C@@H](N2C=NC3=C2N=CN=C3N)[C@H](O)[C@@H]1OP(=O)([O-])[O-])[C@@H](O)C(=O)NCCC(=O)NCCS

The same reaction in each source database:
- ModelSEED: Acetyl-CoA + (GlcA)2(GlcN)1(GlcNAc)1(S)2 = CoA + (GlcA)2(GlcNAc)2(S)2

Names: R_acetyl_CoA_heparan_alpha_D_glucosaminide_N_acetyltransferase; R_R07815_m; acetyl-CoA:heparan-alpha-D-glucosaminide N-acetyltransferase; R07815_c; heparan-alpha-glucosaminide N-acetyltransferase
EC numbers: 2.3.1.78 (heparan-alpha-glucosaminide N-acetyltransferase)
Source identifiers: ModelSEED rxn31535, ModelSEED rxn31727
MetaNetX MNXR179872
